3,7-O-dimethylquercetin
Mus musculus, Comparative Toxicogenomics Database, MeSH C524639

Interactions in context:
- 3,7-O-dimethylquercetin inhibits the reaction [Lipopolysaccharides results in increased expression of NOS2 mRNA] (PMID 18178435)
- 3,7-O-dimethylquercetin inhibits the reaction [Lipopolysaccharides results in increased expression of NOS2 protein] (PMID 18178435)
